# Heterotrimeric G protein complex (GNAI1, GNB2, GNGT1)

Organism: Homo sapiens
Source: CORUM
Cell line: Sf9 cells
Purification: coimmunoprecipitation
Reference: PMID 25733868

Subunits (3):
- GNAI1 (G protein subunit alpha i1): Guanine nucleotide-binding protein G(i) subunit alpha-1
- GNGT1 (G protein subunit gamma transducin 1): Guanine nucleotide-binding protein G(T) subunit gamma-T1
- GNB2 (G protein subunit beta 2): Guanine nucleotide-binding protein G(I)/G(S)/G(T) subunit beta-2

Synonyms: GNAI1-GNB2-GNGT1 complex; G protein alpha-beta-gamma trimer; G-protein alphai1-beta2-gamma1
Functions: heterotrimeric G-protein complex; signal transduction; regulation of G protein-coupled receptor signaling pathway
